Integrative physiological, metabolomic, and transcriptomic analyses provide new insights into potato drought stress response
Integrative physiological, metabolomic, and transcriptomic analyses provide new insights into potato drought stress response. Shunjuan Gao, et al. BMC Plant Biol. 2026;26(NA). PMC13107784, F6

Simplified model of plant hormone signal transduction pathways

Text mining of the figure suggests these Homo sapiens genes: NPR1, BIN2
